# 2,4-Dichlorotoluene
KEGG compound C18300

Properties:
  Formula: C7H6Cl2
  Exact mass: 159.9847
  Mol weight: 161.03

Reactions:
  2,4-Dichlorotoluene + NADH + Oxygen + H+ <=> 4,6-Dichloro-3-methyl-cis-1,2-dihydroxycyclohexa-3,5-diene + NAD+ (R09201, EC 1.14.12.-)

Pathways:
  Toluene degradation (map00623)
  Microbial metabolism in diverse environments (map01120)
  Degradation of aromatic compounds (map01220)

Cross-references:
  CAS: 95-73-8
  PubChem: 103061482
  ChEBI: 81651
